microRNA: mmu-miR-186-3p
Species: Mus musculus
Database: miRTarBase
Content: experimentally tested microRNA to target interactions; genes are those of the organism named

Repressed targets with strong evidence (2):
- Pten (phosphatase and tensin homolog): Luciferase reporter assay, Western blotting; PMID 32292821
- Sox4 (SRY (sex determining region Y)-box 4): Immunofluorescence, Immunohistochemistry (IHC), Luciferase reporter assay, qRT-PCR, Western blotting; PMID 33536061
